AMP biosynthesis via salvage pathway in Shigella flexneri serotype 5b (strain 8401)

Class: Purine metabolism

Sub-pathway: AMP from ADP
Step 1 of 1: Adenylate kinase, gene adk (SFV_0447), UniProt Q0T7B1, EC 2.7.4.3
  AMP + ATP = 2 ADP [RHEA:12973]
  Location: Cytoplasm
  Evidence for the pathway: by sequence model

Sub-pathway: AMP from adenine
Step 1 of 1: Adenine phosphoribosyltransferase, gene apt (SFV_0442), UniProt Q0T7B5, EC 2.4.2.7
  AMP + diphosphate = 5-phospho-alpha-D-ribose 1-diphosphate + adenine [RHEA:16609]
  Location: Cytoplasm
  Evidence for the pathway: by sequence model
